tRNA(Lys) (cpd11917) in ModelSEED biochemistry

formula C10H12N5O3R, charge 0, mass 251.0

KEGG C01646; BiGG trnalys

Formed in:
- 4.2 ATP + 0.05 L-Lysyl-tRNA + 0.13 L-Alanyl-tRNA + 0.07 L-Leucyl-tRNA + 0.03 L-Arginyl-tRNA + 0.04 Gln-tRNA(Gln) + 0.2 Glycyl-tRNA(Gly) + 0.02 L-Methionyl-tRNA + 0.04 L-Seryl-tRNA(Ser) + 0.08 L-Valyl-tRNA(Val) + 0.04 L-Prolyl-tRNA(Pro) + 0.02 L-Tyrosyl-tRNA(Tyr) + 0.04 L-Aspartyl-tRNA(Asp) + 0.04 L-Glutamyl-tRNA-Glu + 0.01 L-Histidyl-tRNA(His) + 0.05 L-Threonyl-tRNA(Thr) + 0.02 L-Cysteinyl-tRNA(Cys) + 0.05 L-Isoleucyl-tRNA(Ile) + 0.04 Asn-tRNA(Asn) + 0.02 L-Phenylalanyl-tRNA(Phe) + 0.01 L-Tryptophanyl-tRNA(Trp) <=> 4.2 ADP + 4.2 Phosphate + 0.0988 Protein + 0.02 tRNA(Tyr) + 0.13 tRNA(Ala) + 0.03 tRNA(Arg) + 0.04 tRNA(Asn) + 0.04 tRNA(Asp) + 0.02 tRNA(Cys) + 0.04 tRNA(Gln) + 0.04 tRNA-Glu + 0.2 tRNA(Gly) + 0.01 tRNA(His) + 0.05 tRNA(Ile) + 0.07 tRNA(Leu) + 0.05 tRNA(Lys) + 0.02 tRNA(Met) + 0.02 tRNA(Phe) + 0.04 tRNA(Pro) + 0.04 tRNA(Ser) + 0.05 tRNA(Thr) + 0.01 tRNA(Trp) + 0.08 tRNA(Val) (rxn12192)
- 19974 H2O + 19944 GTP + 1083 L-Alanyl-tRNA + 777 L-Leucyl-tRNA + 449 L-Arginyl-tRNA + 524 Gln-tRNA(Gln) + 934 Glycyl-tRNA(Gly) + 257 L-Methionyl-tRNA + 598 L-Seryl-tRNA(Ser) + 596 L-Valyl-tRNA(Val) + 436 L-Prolyl-tRNA(Pro) + 253 L-Tyrosyl-tRNA(Tyr) + 660 L-Aspartyl-tRNA(Asp) + 612 L-Glutamyl-tRNA-Glu + 177 L-Histidyl-tRNA(His) + 566 L-Threonyl-tRNA(Thr) + 107 L-Cysteinyl-tRNA(Cys) + 506 L-Isoleucyl-tRNA(Ile) + 507 Asn-tRNA(Asn) + 330 L-Phenylalanyl-tRNA(Phe) + 125 L-Tryptophanyl-tRNA(Trp) + 505 L-Lysine-tRNA (Lys) <=> 19944 Phosphate + 19944 GDP + 28346 H+ + 253 tRNA(Tyr) + 1083 tRNA(Ala) + 449 tRNA(Arg) + 507 tRNA(Asn) + 660 tRNA(Asp) + 107 tRNA(Cys) + 524 tRNA(Gln) + 612 tRNA-Glu + 934 tRNA(Gly) + 177 tRNA(His) + 506 tRNA(Ile) + 777 tRNA(Leu) + 505 tRNA(Lys) + 257 tRNA(Met) + 330 tRNA(Phe) + 436 tRNA(Pro) + 598 tRNA(Ser) + 566 tRNA(Thr) + 125 tRNA(Trp) + 596 tRNA(Val) + protein for shewanella MR-1 (aerobic growth) (rxn13742)
- L-Lysyl-tRNA <=> tRNA(Lys) + L-Lysine_biomass (rxn31127)
- L-Lysyl-tRNA <=> tRNA(Lys) + C00047_biomass (rxn31620)
- L-Lysyl-tRNA + Phosphatidylglycerol <=> tRNA(Lys) + 3-Phosphatidyl-1'-(3'-O-L-lysyl)glycerol (rxn39422)
Consumed in:
- ATP + L-Lysine + tRNA(Lys) <=> PPi + AMP + L-Lysyl-tRNA (rxn06442, EC 6.1.1.6)
- ATP + L-Lysine + tRNA(Lys) <=> PPi + AMP + L-Lysine-tRNA (Lys) (rxn08857, EC 6.1.1.6)